Sarpogrelate hydrochloride (JP19)
KEGG drug D01624
Also called: Anplag (TN)

Properties:
  Formula: C24H31NO6. HCl
  Exact mass: 465.1918
  Mol weight: 465.96

Efficacy:
  Anticoagulant, Platelet aggregation inhibitor, Serotonin 5-HT2 receptor antagonist

Targets:
  HTR2A

Pathways of the targets:
  Neuroactive ligand-receptor interaction (hsa04080)
  Serotonergic synapse (hsa04726)

Metabolism:
  Enzyme: CYP1A2, CYP2B6, CYP2C9, CYP2C19, CYP2D6, CYP3A4

Class:
  Blood modifier agent
  DG01950  Antithrombotic agent
  DG01712  Antiplatelet agent
  Metabolizing enzyme substrate
  DG01892  CYP1A2 substrate
  DG02919  CYP2B6 substrate
  DG01642  CYP2C9 substrate
  DG01639  CYP2C19 substrate
  DG01644  CYP2D6 substrate
  DG01633  CYP3A/CYP3A4 substrate
  DG02913  CYP3A4 substrate

Classification:
  Therapeutic category of drugs in Japan > 3  Agents affecting metabolism > 33  Blood and body fluid agents > 339  Miscellaneous > 3399  Others
  Drug groups > Blood modifier agent > DG01950  Antithrombotic agent > DG01712  Antiplatelet agent > DG01333  Sarpogrelate
  Drug groups > Metabolizing enzyme substrate > DG01892  CYP1A2 substrate > DG01333  Sarpogrelate
  Drug groups > Metabolizing enzyme substrate > DG02919  CYP2B6 substrate > DG01333  Sarpogrelate
  Drug groups > Metabolizing enzyme substrate > DG01642  CYP2C9 substrate > DG01333  Sarpogrelate
  Drug groups > Metabolizing enzyme substrate > DG01639  CYP2C19 substrate > DG01333  Sarpogrelate
  Drug groups > Metabolizing enzyme substrate > DG01644  CYP2D6 substrate > DG01333  Sarpogrelate
  Drug groups > Metabolizing enzyme substrate > DG01633  CYP3A/CYP3A4 substrate > DG02913  CYP3A4 substrate > DG01333  Sarpogrelate
  Target-based classification of drugs > G Protein-coupled receptors > Rhodopsin family > Serotonin > HTR2A
  Drugs listed in the Japanese Pharmacopoeia > Chemicals
  Drug metabolizing enzymes and transporters [br08309.html] > Drug metabolizing enzymes

Comment:
  Therapeutic category: 3399
  Chemical structure group: DG01333
  Product (DG01333): D01624<JP>

Cross-references:
  CAS: 135159-51-2
  PubChem: 7848687
  ChEBI: 32122
  LigandBox: D01624
  J-GLOBAL: J550.747B
